# GALNS
Type: protein
Organism: Homo sapiens
Identifier: P34059
Protein name: N-acetylgalactosamine-6-sulfatase

Curated causal relations that act on it:
1. TFEB (Transcription factor EB) increases the expression of GALNS by transcriptional regulation (indirect).
  Evidence (PMID 19556463; Figure 1): Under aberrant lysosomal storage conditions, TFEB translocated from the cytoplasm to the nucleus, resulting in the activation of its target genes. Expression analysis of lysosomal genes after TFEB overexpression and silencing. Blue bars show the fold change of the mRNA levels of lysosomal genes in TFEB- versus pcDNA3-transfected cells.